GPP2 (SGD:S000000864)
GO-CAM causal activity model. Organism: Saccharomyces cerevisiae S288C.

Annotated activities:
- GPP2 acts in response to osmotic stress [direct assay: PMID 8662716]
- GPP2 acts in carbohydrate metabolic process [direct assay: PMID 8662716]
- GPP2 acts in glycerol biosynthetic process [mutant phenotype: PMID 11058591]
- GPP2 has sn-glycerol 1-phosphatase activity [direct assay: PMID 8662716]
Other statements:
- GPP2 (located in cytoplasm) [high throughput direct assay: PMID 14562095]
- GPP2 (located in nucleus) [high throughput direct assay: PMID 14562095]